# hsa-miR-4651

Organism: Homo sapiens
Source: DIANA-TarBase

Experimentally supported targets (9):
ACP5, AGO1, DST, ITGAL, LAMP3, PLEKHM1, PPM1A, TCERG1, TRAF4
